4alpha-formyl,4beta,14alpha-dimethyl-9beta,19-cyclo-5alpha-ergost-24(241)-en-3beta-ol (cpd23616) in ModelSEED biochemistry

formula C31H50O2, charge 0, mass 454.0; SMILES C=C(CC[C@@H](C)[C@H]1CC[C@@]2(C)[C@@H]3CC[C@H]4[C@](C)(C=O)[C@@H](O)CC[C@@]45C[C@@]35CC[C@]12C)C(C)C; InChIKey FAQRUJCAUFLERP-NIGXAPAPSA-N

Synonyms: (3beta,4alpha)-3-hydroxy-24-methylene-9,19-cycloanostan-28-one; 3beta-hydroxy-24-methylene-9beta-9,19-cyclolanostan-28-al; 4alpha-formyl,4beta,14alpha-dimethyl-9beta,19-cyclo-5alpha-ergost-24(24(1))-en-3beta-ol; 9,19-cycloanostan-28-one-3-hydroxy-24-methylene-, (3beta, 4alpha)-

MetaCyc CPD-12866; ChEBI 142918

Formed in:
- NADH + O2 + H+ + 4alpha-hydroxymethyl,4beta,14alpha-dimethyl-9beta,19-cyclo-5alpha-ergost-24(241)-en-3beta-ol + FERRICYTOCHROME-B5 <=> 2 H2O + NAD + 4alpha-formyl,4beta,14alpha-dimethyl-9beta,19-cyclo-5alpha-ergost-24(241)-en-3beta-ol + FERROCYTOCHROME-B5 (rxn22236, EC 1.14.13.-)
- O2 + 2 H+ + 4alpha-hydroxymethyl,4beta,14alpha-dimethyl-9beta,19-cyclo-5alpha-ergost-24(241)-en-3beta-ol + 2 FERROCYTOCHROME-B5 <=> 2 H2O + 4alpha-formyl,4beta,14alpha-dimethyl-9beta,19-cyclo-5alpha-ergost-24(241)-en-3beta-ol + 2 FERRICYTOCHROME-B5 (rxn44274)
- O2 + 2 H+ + 4alpha-hydroxymethyl,4beta,14alpha-dimethyl-9beta,19-cyclo-5alpha-ergost-24(241)-en-3beta-ol + 2 Fe(II)-[cytochrome b5] <=> 2 H2O + 4alpha-formyl,4beta,14alpha-dimethyl-9beta,19-cyclo-5alpha-ergost-24(241)-en-3beta-ol + 2 Fe(III)-[cytochrome b5] (rxn54563)
Consumed in:
- NADH + O2 + 4alpha-formyl,4beta,14alpha-dimethyl-9beta,19-cyclo-5alpha-ergost-24(241)-en-3beta-ol + FERRICYTOCHROME-B5 <=> H2O + NAD + 4alpha-carboxy-4beta,14alpha-dimethyl-9beta,19-cyclo-5alpha-ergost-24(241)-en-3beta-ol + FERROCYTOCHROME-B5 (rxn22238, EC 1.14.13.-)
- O2 + H+ + 4alpha-formyl,4beta,14alpha-dimethyl-9beta,19-cyclo-5alpha-ergost-24(241)-en-3beta-ol + 2 FERROCYTOCHROME-B5 <=> H2O + 4alpha-carboxy-4beta,14alpha-dimethyl-9beta,19-cyclo-5alpha-ergost-24(241)-en-3beta-ol + 2 FERRICYTOCHROME-B5 (rxn44857)
- O2 + H+ + 4alpha-formyl,4beta,14alpha-dimethyl-9beta,19-cyclo-5alpha-ergost-24(241)-en-3beta-ol + 2 Fe(II)-[cytochrome b5] <=> H2O + 4alpha-carboxy-4beta,14alpha-dimethyl-9beta,19-cyclo-5alpha-ergost-24(241)-en-3beta-ol + 2 Fe(III)-[cytochrome b5] (rxn54564)